MNXR168391: reaction in the MetaNetX namespace

Reaction: a fatty acid + a 1,3-diacyl-sn-glycerol = a triacyl-sn-glycerol + H2O
Not balanced or not checked.
Compounds:
- a fatty acid (MNXM1371144; chebi:28868), CO2*, charge -1, SMILES [*]C(=O)[O-]
- a 1,3-diacyl-sn-glycerol (MNXM145554; chebi:77272), C5H6O5*2, charge 0, SMILES [*]C(=O)OCC(O)COC([*])=O
- a triacyl-sn-glycerol (MNXM732993; chebi:64615), C6H5O6*3, charge 0, SMILES [*]C(=O)OCC(COC([*])=O)OC([*])=O
- H2O (WATER; mnx:WATER), H2O, charge 0, SMILES [H]O[H]

The same reaction in each source database:
- Rhea 43732: a triacyl-sn-glycerol + H2O = a 1,3-diacyl-sn-glycerol + a fatty acid + H(+)
